Complex: Axin-Apc-Catnb-Gsk3b-Macf1 complex
Species: Rattus norvegicus
Database: CORUM
Description: Since the authors did not specify Axin, we used isoform Axin-1.
Synonyms: Axin-Apc-(beta)catenin-Gsk3beta-Macf1 complex
Functions: Wnt signaling pathway
Cell line: PC12 cells
Purification: coimmunoprecipitation
Reference: PMID 16815997

Subunits (5):
- Gsk3b (glycogen synthase kinase 3 beta): Glycogen synthase kinase-3 beta
- Apc (APC regulator of WNT signaling pathway): Adenomatous polyposis coli protein
- Axin1 (axin 1): Axin-1
- Macf1 (microtubule-actin crosslinking factor 1): Microtubule-actin cross-linking factor 1
- Ctnnb1 (catenin beta 1): Catenin beta-1
